REV1: innate immunity interactions
Curated in InnateDB. Organism: Homo sapiens.

- REV1 interacts with FHL2 (physical association). two hybrid, PMID 10906324; anti tag coimmunoprecipitation, epithelial cell, embryonic kidney cell line, PMID 10906324; coimmunoprecipitation, PMID 10906324